Pathway figure: Breath Biomarkers in Diagnostic Applications
Paper: Breath Biomarkers in Diagnostic Applications. Y Lan Pham, et al. Molecules. 2021 Sep;26(18):5514. PMC8468811, F3
Automatic matches of the figure's words to Homo sapiens gene names (unchecked): BRCA2, FANCD2, PSEN1, FMN1, DECR1, NOS1, NOS2, NOS3, HMOX1

Caption: (a) Synthesis of nitric oxide (NO) from l-arginine in the presence of oxygen (O2), with nitric oxide synthases (NOS) and the cofactors reduced nicotinamide adenine dinucleotide phosphate (NADPH), flavin adenine dinucleotide (FAD), flavin mononucleotide (FMN), and tetrahydrobiopterin (BH4); (b) Heme degradation pathway: heme metabolism by heme oxygenase enzymes requires O2 and NADPH (with NADPH CYP450 reductase) with heme oxygenase-1 (HO-1) to generate equimolar carbon monoxide (CO), iron (Fe2+) and biliverdin, which is reduced to bilirubin by NAD(P)H biliverdin reductase.
